A drug

Properties:
- Formula: C22H26N2O2S. HBr
- Exact mass: 462.0977
- Mol weight: 463.43

Efficacy:
- Antimigraine, Vasoconstrictor, Serotonin receptor agonist

Targets:
- HTR1B
- HTR1D

Pathways of the targets:
- Neuroactive ligand-receptor interaction (hsa04080)
- Serotonergic synapse (hsa04726)

Metabolism:
- Enzyme: CYP3A4

Class:
- Analgesic
- DG01484  5-HT1B-receptor agonist
- DG01485  5-HT1D-receptor agonist
- DG01518  5-HT1B/1D-receptor agonist
- DG01943  Triptan
- Metabolizing enzyme substrate
- DG01633  CYP3A/CYP3A4 substrate
- DG02913  CYP3A4 substrate

This drug is Eletriptan hydrobromide (JAN/USAN).
KEGG drug D01973
Also called: Relpax (TN)

Classification:
- Anatomical Therapeutic Chemical (ATC) classification > N NERVOUS SYSTEM > N02 ANALGESICS > N02C ANTIMIGRAINE PREPARATIONS > N02CC Selective serotonin (5HT1) agonists > N02CC06 Eletriptan
- USP drug classification > Antimigraine Agents > Serotonin (5-HT) Receptor Agonists > Eletriptan
- Therapeutic category of drugs in Japan > 2  Agents affecting individual organs > 21  Cardiovascular agents > 216  Vasoconstrictors > 2160  Vasoconstrictors
- Drug groups > Analgesic > DG01484  5-HT1B-receptor agonist > DG00840  Eletriptan
- Drug groups > Analgesic > DG01485  5-HT1D-receptor agonist > DG00840  Eletriptan
- Drug groups > Analgesic > DG01518  5-HT1B/1D-receptor agonist > DG00840  Eletriptan
- Drug groups > Analgesic > DG01943  Triptan > DG00840  Eletriptan
- Drug groups > Metabolizing enzyme substrate > DG01633  CYP3A/CYP3A4 substrate > DG02913  CYP3A4 substrate > DG00840  Eletriptan
- Target-based classification of drugs > G Protein-coupled receptors > Rhodopsin family > Serotonin > HTR1B
- Target-based classification of drugs > G Protein-coupled receptors > Rhodopsin family > Serotonin > HTR1D
- New drug approvals in the USA [br08319.html] > New molecular entities and new therapeutic biological products
- New drug approvals in Japan [br08318.html] > Drugs with new active ingredients
- New drug approvals in the USA, Europe and Japan [br08328.html] > Approval dates by FDA, EMA and PMDA
- Drug metabolizing enzymes and transporters [br08309.html] > Drug metabolizing enzymes

Comment:
- Sumatriptan derivative
- Therapeutic category: 2160
- ATC code: N02CC06
- Chemical structure group: DG00840
- Product (DG00840): D01973<JP/US>

Cross-references:
- CAS: 177834-92-3
- PubChem: 7849035
- ChEBI: 61176
- LigandBox: D01973
- J-GLOBAL: J1.778.795K
